# Emerin architectural complex

Organism: Homo sapiens
Source: CORUM
Purification: affinity chromatography technology; molecular sieving; ion exchange chromatography
Reference: PMID 17620012

Subunits (6):
- ACTB (actin beta): Actin, cytoplasmic 1
- EMD (emerin): Emerin
- LMNA (lamin A/C): Prelamin-A/C
- LMNB1 (lamin B1): Lamin-B1
- NMI (N-myc and STAT interactor): N-myc-interactor
- SPTAN1 (spectrin alpha, non-erythrocytic 1): Spectrin alpha chain, non-erythrocytic 1

Functions: nucleus; nucleus organization
Disease: Emerin is involved in Emery-Dreifuss muscular dystrophy (EDMD).
